Ecel1 (MGI:MGI:1343461)
Organism: Mus musculus
Type: Gene Ontology causal activity model

Annotated activities:
- Ecel1 has metalloendopeptidase activity [direct assay: PMID 10759559]
Other statements:
- Ecel1 (located in plasma membrane) [sequence similarity: PMID 10759559]